aminoglycoside 2'-N-acetyltransferase I
KEGG ortholog K17840
Symbol: aac2-I
EC: 2.3.1.59

Functional classification:
KEGG Orthology (KO) > Brite Hierarchies > Protein families: signaling and cellular processes > Antimicrobial resistance genes
Enzymes > 2. Transferases > 2.3  Acyltransferases > 2.3.1  Transferring groups other than aminoacyl groups > 2.3.1.59  gentamicin 2'-N-acetyltransferase
Antimicrobial resistance genes > Gene variants > Aminoglycoside resistance genes > N-Acetyltransferases
Antimicrobial resistance: KEGG signatures [br01600.html] > Signature KOs for antimicrobial resistance

Genes in model organisms:
Mycobacterium tuberculosis H37Rv: aac

Cross-references:
GO: 0047921

References:
Shaw KJ et al. Molecular genetics of aminoglycoside resistance genes and familial relationships of the aminoglycoside-modifying enzymes. Microbiol Rev 57:138-63 (1993) PMID:8385262
